Phosphatidylcholine biosynthesis in Trichophyton mentagrophytes (strain ATCC MYA-4681 / CBS 112371) (Arthroderma benhamiae)

Class: Phospholipid metabolism

Member: Phosphatidylethanolamine N-methyltransferase, gene CHO2, UniProt D4AT37, EC 2.1.1.17
  a 1,2-diacyl-sn-glycero-3-phosphoethanolamine + S-adenosyl-L-methionine = a 1,2-diacyl-sn-glycero-3-phospho-N-methylethanolamine + S-adenosyl-L-homocysteine + H(+) [RHEA:11164]
  Location: Endoplasmic reticulum membrane; Multi-pass membrane protein
  Evidence for the pathway: by sequence model
